Published model iMP429_fixed: Folate Metabolism
Organism: an organism that the file does not name
8 reactions and 7 genes.
The model file names no subsystems; reactions are grouped by the subsystem or pathway that their identifiers have in BiGG, VMH, KEGG or MetaCyc, so a group may be only a fragment of its pathway.

- 7,8-Dihydrofolate + Nicotinamide adenine dinucleotide phosphate <=> Folate + Nicotinamide adenine dinucleotide phosphate - reduced in the cytosol. dihydrofolate reductase, encoded by stu0579.
- 5_Formyltetrahydrofolate + ATP(4-) => ADP + 5,10-Methenyltetrahydrofolate + hydrogenphosphate in the cytosol. 5 formyltetrahydrofolate cyclo ligase (EC 6.3.3.2), encoded by stu1837.
- H2O + 5,10-Methenyltetrahydrofolate <=> 10-Formyltetrahydrofolate + proton in the cytosol. methenyltetrahydrofolate cyclohydrolase (EC 1.5.1.15, 3.5.4.9), encoded by stu0611.
- 5,10-Methylenetetrahydrofolate + Nicotinamide adenine dinucleotide phosphate <=> 5,10-Methenyltetrahydrofolate + Nicotinamide adenine dinucleotide phosphate - reduced in the cytosol. methylenetetrahydrofolate dehydrogenase NADP (EC 1.5.1.5), encoded by stu0611.
- ATP(4-) + Formate + 5,6,7,8-Tetrahydrofolate => 10-Formyltetrahydrofolate + ADP + hydrogenphosphate in the cytosol. formate tetrahydrofolate ligase, encoded by stu0791.
- 2-Amino-4-hydroxy-6-hydroxymethyl-7,8-dihydropteridine + ATP(4-) => 2-Amino-4-hydroxy-6-hydroxymethyl-7,8-dihydropteridine diphosphate + AMP + proton in the cytosol. 2 amino 4 hydroxy 6 hydroxymethyldihydropteridine diphosphokinase, encoded by stu1540.
- 5-Methyltetrahydrofolate + Nicotinamide adenine dinucleotide phosphate <=> 2 proton + 5,10-Methylenetetrahydrofolate + Nicotinamide adenine dinucleotide phosphate - reduced in the cytosol. methylenetetrahydrofolate reductase NADPH2, no gene assigned.
- ATP(4-) + L-Glutamate + 5,6,7,8-Tetrahydrofolate <=> ADP + proton + hydrogenphosphate + Tetrahydrofolyl-[Glu](2) in the cytosol. TetrahydrofolateL glutamate gamma ligase ADP forming (EC 6.3.2.17), encoded by stu0409 or stu1546.